DUMP biosynthesis in Porphyromonas gingivalis (strain ATCC BAA-308 / W83)

Class: Pyrimidine metabolism

Sub-pathway: dUMP from dCTP (dUTP route)
Step 2 of 2: Deoxyuridine 5'-triphosphate nucleotidohydrolase, gene dut (PG_0953), UniProt Q7MVT6, EC 3.6.1.23
  dUTP + H2O = dUMP + diphosphate + H(+) [RHEA:10248]
  Cofactors: Mg(2+)
  Function: This enzyme is involved in nucleotide metabolism: it produces dUMP, the immediate precursor of thymidine nucleotides and it decreases the intracellular concentration of dUTP so that uracil cannot be incorporated into DNA.
  Evidence for the pathway: by sequence model
